MNXR169839: reaction in the MetaNetX namespace

Reaction: reduced [NADPH--hemoprotein reductase] (MNXM1090405) + (5Z,8Z,11Z,14Z)-eicosatetraenoate (MNXM1107770) + O2 (MNXM735438) = oxidized [NADPH--hemoprotein reductase] (MNXM1090406) + (12R)-hydroxy-(5Z,8Z,10E,14Z)-eicosatetraenoate (MNXM13979) + H2O (WATER)
Not balanced or not checked.
Compounds:
- reduced [NADPH--hemoprotein reductase] (MNXM1090405; rheaG:11964)
- (5Z,8Z,11Z,14Z)-eicosatetraenoate (MNXM1107770; chebi:32395), C20H31O2, charge -1, SMILES CCCCC/C=C\C/C=C\C/C=C\C/C=C\CCCC(=O)[O-]
- O2 (MNXM735438; chebi:15379), O2, charge 0, SMILES O=O
- oxidized [NADPH--hemoprotein reductase] (MNXM1090406; rheaG:11965)
- (12R)-hydroxy-(5Z,8Z,10E,14Z)-eicosatetraenoate (MNXM13979; chebi:83343), C20H31O3, charge -1, SMILES CCCCC/C=C\C[C@@H](O)/C=C/C=C\C/C=C\CCCC(=O)[O-]
- H2O (WATER; mnx:WATER), H2O, charge 0, SMILES [H]O[H]

The same reaction in each source database:
- Rhea 52300: (5Z,8Z,11Z,14Z)-eicosatetraenoate + reduced [NADPH--hemoprotein reductase] + O2 = (12R)-hydroxy-(5Z,8Z,10E,14Z)-eicosatetraenoate + oxidized [NADPH--hemoprotein reductase] + H2O + H(+)
